IMP biosynthesis via de novo pathway in Psychrobacter cryohalolentis (strain ATCC BAA-1226 / DSM 17306 / VKM B-2378 / K5)

Class: Purine metabolism

Sub-pathway: 5-amino-1-(5-phospho-D-ribosyl)imidazole from N(2)-formyl-N(1)-(5-phospho-D-ribosyl)glycinamide
Step 2 of 2: Phosphoribosylformylglycinamidine cyclo-ligase, gene purM (Pcryo_1856), UniProt Q1Q9M0, EC 6.3.3.1
  2-formamido-N(1)-(5-O-phospho-beta-D-ribosyl)acetamidine + ATP = 5-amino-1-(5-phospho-beta-D-ribosyl)imidazole + ADP + phosphate + H(+) [RHEA:23032]
  Location: Cytoplasm
  Evidence for the pathway: by sequence model

Sub-pathway: 5-amino-1-(5-phospho-D-ribosyl)imidazole-4-carboxamide from 5-amino-1-(5-phospho-D-ribosyl)imidazole-4-carboxylate
Step 1 of 2: Phosphoribosylaminoimidazole-succinocarboxamide synthase, gene purC (Pcryo_0160), UniProt Q1QEF9, EC 6.3.2.6
  5-amino-1-(5-phospho-D-ribosyl)imidazole-4-carboxylate + L-aspartate + ATP = (2S)-2-[5-amino-1-(5-phospho-beta-D-ribosyl)imidazole-4-carboxamido]succinate + ADP + phosphate + 2 H(+) [RHEA:22628]
  Evidence for the pathway: by sequence model

Sub-pathway: 5-formamido-1-(5-phospho-D-ribosyl)imidazole-4-carboxamide from 5-amino-1-(5-phospho-D-ribosyl)imidazole-4-carboxamide (10-formyl THF route)
Step 1 of 1: Bifunctional purine biosynthesis protein PurH, gene purH (Pcryo_1651), UniProt Q1QA75, EC 2.1.2.3, 3.5.4.10
  (6R)-10-formyltetrahydrofolate + 5-amino-1-(5-phospho-beta-D-ribosyl)imidazole-4-carboxamide = 5-formamido-1-(5-phospho-D-ribosyl)imidazole-4-carboxamide + (6S)-5,6,7,8-tetrahydrofolate [RHEA:22192]
  IMP + H2O = 5-formamido-1-(5-phospho-D-ribosyl)imidazole-4-carboxamide [RHEA:18445]
  Evidence for the pathway: by sequence model

Sub-pathway: IMP from 5-formamido-1-(5-phospho-D-ribosyl)imidazole-4-carboxamide
Step 1 of 1: Bifunctional purine biosynthesis protein PurH, gene purH (Pcryo_1651), UniProt Q1QA75, EC 2.1.2.3, 3.5.4.10
  (6R)-10-formyltetrahydrofolate + 5-amino-1-(5-phospho-beta-D-ribosyl)imidazole-4-carboxamide = 5-formamido-1-(5-phospho-D-ribosyl)imidazole-4-carboxamide + (6S)-5,6,7,8-tetrahydrofolate [RHEA:22192]
  IMP + H2O = 5-formamido-1-(5-phospho-D-ribosyl)imidazole-4-carboxamide [RHEA:18445]
  Evidence for the pathway: by sequence model
